Pathway figure: PI3K/AKT/mTOR signaling pathway and breast cancer
Paper: PI3K/AKT/mTOR Signaling Pathway in Breast Cancer: From Molecular Landscape to Clinical Aspects. Daniela Miricescu, et al. Int J Mol Sci. 2021 Jan;22(1):173. PMC7796017, F2
Candidate Homo sapiens genes, from OCR of the figure and alias matching: EGFR, IGF1R, FGFR1, RHEB

Caption: The PI3K/AKT/mTOR signaling pathway and breast cancer. The PI3K/AKT/mTOR signaling pathway is activated by ER, but also by EGFR, HER 2, IGFR1R, and FGFR1 at RTKs level. Once activated, protein kinase B or AKT inhibits TSC ½ by phosphorylation, further leading to the inhibition of Rheb and activation of mTORC1. This activation is associated with anti-apoptotic effects, increased gene expression, cell proliferation and angiogenesis. Everolimus and temsirolimus are two analogues of rapamycin that inhibit the activity of mTOR, especially mTORC1, but also mTORC2.
